Reaction: PMF [side 1] + gamma-cyclodextrin [side 2] = PMF [side 2] + gamma-cyclodextrin [side 1]
Mass and charge balanced. Transport between compartments.

The same reaction in each source database:
- ModelSEED: H+ [inside] + cyclooctaamylose [outside] = H+ [outside] + cyclooctaamylose [inside]

Names: TRANS-RXNAVI-27596.ce.brachyexp.CPD-3783_CPD-3783

Source identifiers: ModelSEED rxn29836
MetaNetX MNXR179021
